Mechanism underlying Notch ability to promote drug resistance in multiple myeloma (MM) microenvironment
Multiple myeloma exploits Jagged1 and Jagged2 to promote intrinsic and bone marrow-dependent drug resistance. Michela Colombo, et al. Haematologica. 2020 Jul;105(7):1925-1936. PMC7327642, F8

Mechanism underlying Notch ability to promote drug resistance in multiple myeloma (MM) microenvironment. Jagged1/2 overexpression in MM cells causes hyperactivation of Notch signaling in the bone marrow (BM) milieu, which, in turn, promotes drug resistance by modifying both MM cell and BM stromal cell (BMSC) behavior. Indeed, (1) Notch activation in MM cell triggered by Jagged1/2 through homotypic interactions sustains resistance to drug-induced apoptosis in different ways. Notch can (2) promote the expression of the pro-survival factors BCL2, Survivin, and ABCC1 and the chemokine receptor CXCR4; (3) up-regulates HES1, which in turn inhibits the expression of the pro-apoptotic protein Noxa; (4) promotes the expression of integrin αvβ5, thus enhancing MM cell adhesion to vitronectin. (5) MM-derived Jagged1/2 may also activate Notch in BMSC, (6) boosting its ability to produce SDF1α, which in turn, by activating CXCR4 signaling in MM cell, promotes the expression of the anti-apoptotic factors BCL2, Survivin, and ABCC1, improving MM cell pharmacological resistance. On the other hand, (7) BMSC activate the Notch pathway in MM cells through their basal expression of Jagged1 and Dll4, (8) promoting the expression of cytochrome P450 and p21, thereby supporting MM cell resistance to therapy.

Possible Homo sapiens genes, matched automatically to the figure's text: MMEL1, E11S, ELL, HES1, BCL2, CXCR4
